Relations of Homo sapiens DAPK2 in HumanCyc, through Pathway Commons
Pathway Commons derived these pairs by rule from the database's reactions. Any PMIDs belong to those reactions, and may not test the pair.

DAPK2 catalyses a step that follows the step catalysed by OGA [PMID 11788610].